Skewed Th17/Treg cell differentiation in patients with BD, a hypothesis
Aberrant Activation of Heat Shock Protein 60/65 Reactive T Cells in Patients with Behcet's Disease. Jun Shimizu, et al. Autoimmune Dis. 2012;2012:105205. PMC3467778, F3

A schematic representation of skewed Th17/Treg cell differentiation in patients with BD, a hypothesis. TGFβ activates Smad pathway via TGFβ receptor I/II complex, and activated Smad protein leads to forkhead box P3 (Foxp3) expression which is a master gene of Treg cells []. TGFβ also activates p38 mitogen-activated protein kinase (MAPK) which regulates Th17 cell differentiation [, ]. In the presence of TGFβ, IL-6/STAT3 signaling pathway plays a critical role in the reduction of Foxp3 expression and in the induction of retinoic acid receptor-related orphan receptor C (RORC) expression which is a master gene of Th17 cells []. In patients with BD, monocytes and T cells overproduce IL-6 in the presence of HSP []. Overexpression of RORC [, ], underexpression of Foxp3 [, ], and higher frequencies of Th17 cells [–, ] are reported in patients with BD. PHA: phytohemagglutinin, TGFβRI/II: TGFβ receptor types I and II, STAT3: signal transducer and activator of transcription 3.

Possible Homo sapiens genes, matched automatically to the figure's text: SMAD2, SMAD3, STAT3, FOXP3, RORC
